Curated chemical-gene interactions, Comparative Toxicogenomics Database
Organism: Rattus norvegicus

The compound results in increased activity of protein:
- Mpo (PMID 15976189)

Compound: 2,4-dinitrofluorobenzene sulfonic acid (MeSH C045305)
